Data on one enzyme class from the literature (BRENDA)
Reaction: ATP + N-methylhydantoin + 2 H2O = ADP + phosphate + N-carbamoylsarcosine
Natural substrates and products in Pseudomonas putida: ATP + N-methylimidazolidine-2,4-dione + H2O -> ADP + phosphate + N-carbamoylsarcosine [Ogawa 1995a, Min Kim 1987]; ATP + N-methylimidazolidine-2,4-dione + H2O => ADP + phosphate + N-carbamoylsarcosine [Ogawa 1995b]
Substrates and products in Pseudomonas putida: ATP + 2,4-thiazolidinedione + H2O -> ? [Ogawa 1995a]; ATP + 2-imidazolidone + H2O -> ? [Ogawa 1995a]; ATP + 2-oxazolidone + H2O -> ? [Ogawa 1995a]; ATP + 2-pyrrolidone + H2O -> ? [Ogawa 1995a]; ATP + D,L-5-methylhydantoin + H2O -> ? [Ogawa 1995a]; ATP + delta-valerolactam + H2O -> ? [Ogawa 1995a]; ATP + dihydrothymine + H2O -> ? [Ogawa 1995a]; ATP + dihydrouracil + H2O -> ? [Ogawa 1995a, Ogawa 1995c]; ATP + glutarimide + H2O -> ? [Ogawa 1995a]; ATP + hydantoin + H2O -> ? [Ogawa 1995a]; ATP + succimide + H2O -> ? [Ogawa 1995a]; ATP + thymine + H2O -> ? [Ogawa 1995a]; ATP + uracil + H2O -> ? [Ogawa 1995a]; CTP + dihydrouracil + H2O -> ? [Ogawa 1995c]; dATP + dihydrouracil + H2O -> ? [Ogawa 1995c]; dATP + N-methylimidazolidine-2,4-dione + H2O -> dADP + phosphate + N-carbamoylsarcosine [Ogawa 1995c]; dGTP + dihydrouracil + H2O -> ? [Ogawa 1995c]; dITP + dihydrouracil + H2O -> ? [Ogawa 1995c]; dUTP + dihydrouracil + H2O -> ? [Ogawa 1995c]; GTP + dihydrouracil + H2O -> ? [Ogawa 1995c]; ITP + dihydrouracil + H2O -> ? [Ogawa 1995c]; UTP + dihydrouracil + H2O -> ? [Ogawa 1995c]; XTP + dihydrouracil + H2O -> ? [Ogawa 1995c]
Metals and ions in Pseudomonas putida: K+ (monovalent cations) [Ogawa 1995a]; Mg2+ (divalent cations) [Ogawa 1995a]; K+ [Ogawa 1995c, Min Kim 1987]; Mg2+ [Ogawa 1995c, Min Kim 1987]
Inhibitors (-) in Pseudomonas putida: 5,5'-dithio-bis(2-nitrobenzoic acid) (0.1 mM) [Ogawa 1995a]; 8-hydroxyquinoline (1 mM) [Ogawa 1995a]; Ag2+ (1 mM) [Ogawa 1995a]; Cd2+ (1 mM) [Ogawa 1995a]; Cu2+ (1 mM) [Ogawa 1995a]; Fe2+ (1 mM) [Ogawa 1995a]; Hg2+ (0.1 mM) [Ogawa 1995a]; hydroxylamine (1 mM) [Ogawa 1995a]; N-Methylmaleimide (1 mM) [Ogawa 1995a]; p-chloromercuribenzoate (0.1 mM) [Ogawa 1995a]; phenylhydrazine (1 mM) [Ogawa 1995a]; Semicarbazide (1 mM) [Ogawa 1995a]; Zn2+ (1 mM) [Ogawa 1995a]; N-methylhydantoin (inhibits the hydrolysis of other nucleoside triphosphates than ATP and dATP) [Ogawa 1995c]
KM in Pseudomonas putida: 0.032 mM for N-methylhydantoin [Ogawa 1995a]; 0.07 mM for glutarimide [Ogawa 1995a]; 0.083 mM for dihydrouracil [Ogawa 1995a]; 0.11 mM for delta-valerolactam [Ogawa 1995a]; 0.13 mM for succimide [Ogawa 1995a]; 0.75 mM for 2-Pyrrolidone [Ogawa 1995a]; 1.7 mM for hydantoin [Ogawa 1995a]; 2 mM for Dihydrothymine [Ogawa 1995a]; 2 mM for D,L-5-methylhydantoin [Ogawa 1995a]; 6.6 mM for Uracil [Ogawa 1995a]; 10 mM for 2,4-Thiazolidinedione [Ogawa 1995a]; 16 mM for thymine [Ogawa 1995a]; 18 mM for 2-Oxazolidone [Ogawa 1995a]; 40 mM for 2-Imidazolidone [Ogawa 1995a]
Localisation in Pseudomonas putida: cytosol [Min Kim 1987]
Subunits in Pseudomonas putida: tetramer (alpha2beta2 2 * 70000 + 2 * 80000, SDS-PAGE) [Ogawa 1995a]
Molecular weight in Pseudomonas putida: 70000 Da (alpha2beta2 2 * 70000 + 2 * 80000, SDS-PAGE) [Ogawa 1995a]; 80000 Da (alpha2beta2 2 * 70000 + 2 * 80000, SDS-PAGE) [Ogawa 1995a]; 300000 Da (gel filtration) [Ogawa 1995a]
pH range in Pseudomonas putida: 6-10 [Ogawa 1995a]; 7.4-9 [Ogawa 1995c]
Temperature optimum in Pseudomonas putida: 45 °C (ATP in presence of N-methylhydantoin) [Ogawa 1995c]; 50 °C (CTP in absence of N-methylhydantoin) [Ogawa 1995c]; 55 °C (CTP in presence of N-methylhydantoin) [Ogawa 1995c]
Temperature range in Pseudomonas putida: 20-50 °C [Ogawa 1995a]; 37-70 °C (CTP-hydrolysis) [Ogawa 1995c]
pH stability in Pseudomonas putida: 5 (loss of 25% in activity) [Ogawa 1995c]; 10.6 (loss of 30% in activity) [Ogawa 1995c]
Thermal stability in Pseudomonas putida: 60 °C (about 70% of initial activity remains) [Ogawa 1995c]; 70 °C (about 20% of initial activity remains) [Ogawa 1995c]
Crystal structure in Pseudomonas putida: addition of small portions of solid ammonium sulfate to the concentrated enzyme solution [Ogawa 1995a]
Application in Pseudomonas putida: analysis (measurement of serum and urine creatinine) [Ogawa 1995b]
Substrates and products in Alicycliphilus denitrificans: N-methylpyrrolidone + -> gamma-N-methylaminobutyric acid [Solís-González 2018]
Function in Alicycliphilus denitrificans: metabolism (the enzyme is involved in the biodegradation of N-methylpyrrolidone, a widely used industrial solvent that produces skin irritation in humans and is teratogenic in rats) [Solís-González 2018]

Enzyme: EC 3.5.2.14: N-methylhydantoinase (ATP-hydrolysing).
Class: Hydrolases > Acting on carbon-nitrogen bonds, other than peptide bonds > In cyclic amides
Synonyms: N-methylhydantoin amidohydohydrolase, methylhydantoin amidase, N-methylhydantoin hydrolase, N-methylhydantoinase, N-methylhydantoin amidohydrolase
BRENDA pathways: creatinine degradation
KEGG pathways: Arginine and proline metabolism
MetaCyc pathways: creatinine degradation II
Protein in Pseudomonas putida: 77 [Ogawa 1995a, Ogawa 1995b, Ogawa 1995c, Min Kim 1987]
Protein in Alicycliphilus denitrificans: A0A222FYV4, A0A222FYQ1 (A0A222FYV4: N-methylhydantoin amidohydrolase alpha-subunit. A0A222FYQ1: N-methylhydantoin amidohydrolase beta-subunit) [Solís-González 2018]
Names used in Alicycliphilus denitrificans: N-methylhydantoin amidohydrolase [Solís-González 2018]

References:
[Ogawa 1995a] Ogawa, J.; Min Kim, J.; Nirdnoy, W.; Amano, Y.; Yamada, H.; Shimizu, S. Purification and characterization of an ATP-dependent amidohydrolase, N-methylhydantoin amidohydrolase, from Pseudomonas putida 77 (1995), Eur. J. Biochem., 229, 184-190.
[Ogawa 1995b] Ogawa, J.; Warawadee, N.; Masayoshi, T.; Hideaki, Y.; Sakayu, S. A new enzymatic method for measurement of creatinine involving a novel ATP-dependent enzyme, N-methylhydantoin amidohydrolase (1995), Biosci. Biotechnol. Biochem., 59, 2292-2294.
[Ogawa 1995c] Ogawa, J.; Warawadee, N.; Hideaki, Y.; Sakayu, S. Nucleoside triphosphatase activity of an ATP-dependent enzyme, N-methylhydantoin amidohydrolase (1995), Biosci. Biotechnol. Biochem., 59, 1737-1739.
[Min Kim 1987] Min Kim, J.; Shimizu, S.; Yamada, H. Amidohydrolysis of N-methylhydantoin coupled with ATP hydrolysis (1987), Biochem. Biophys. Res. Commun., 142, 1006-1012.
[Solís-González 2018] Solís-González, C.; Domínguez-Malfavón, L.; Vargas-Suárez, M.; Gaytán, I.; Cevallos, M.; Lozano, L.; Cruz-Gómez, M.; Loza-Tavera, H. Novel metabolic pathway for N-methylpyrrolidone degradation in Alicycliphilus sp. strain BQ1 (2018), Appl. Environ. Microbiol., 84, e02136-17 .